Causal activity model. Organism: Mus musculus.

1. activity of Npr2 [PMID 22696190]
   part of: ovarian follicle development [PMID 22696190]
2. activity of Npr2 [PMID 22696190]
   part of: meiotic cell cycle process involved in oocyte maturation [PMID 22696190]
3. activity of Nppc [PMID 22696190]
   part of: meiotic cell cycle process involved in oocyte maturation [PMID 22696190]
4. activity of Nppc [PMID 22696190]
   part of: ovarian follicle development [PMID 22696190]
5. activity of Npr2 [PMID 22696190]
   part of: single fertilization [PMID 22696190]
6. activity of Nppc [PMID 22696190]
   part of: oocyte development [PMID 22696190]
7. activity of Npr2 [PMID 22696190]
   part of: oocyte development [PMID 22696190]
8. activity of Npr2 [PMID 22696190]
   part of: chromosome organization [PMID 22696190]
9. activity of Nppc [PMID 22696190]
   part of: chromosome organization [PMID 22696190]
10. activity of Npr2 [PMID 22696190]
   part of: cumulus cell differentiation [PMID 22696190]
11. activity of Nppc [PMID 22696190]
   part of: cumulus cell differentiation [PMID 22696190]

Gene products: Nppc, Npr2

Model: Npr2 mouse PMID:22696190